Prostaglandin D2
Mus musculus, Comparative Toxicogenomics Database, MeSH D015230

Prostaglandin D2 results in increased expression of mRNA:
- Fabp4, Rorc (PMID 9543393)
- Tnfrsf11b (PMID 24813642)

Prostaglandin D2 results in increased phosphorylation of protein:
- Mapk1, Mapk3, Ppp1r12a (PMID 24813642)

Prostaglandin D2 results in increased expression of protein:
- Cxcl2, Il1b (PMID 21166666)

Prostaglandin D2 binds to protein:
- Ptgdr2 (PMID 12721327)
- Slc22a22 (PMID 20448048)

Prostaglandin D2 results in decreased susceptibility to protein:
- Tgfb1 (PMID 20719937)

Prostaglandin D2 results in increased secretion of protein:
- Tnfrsf11b (PMID 24813642)

Interactions in context:
- [Lipopolysaccharides results in increased abundance of Prostaglandin D2] which results in increased expression of CXCL2 protein (PMID 21166666)
- PTGDR protein promotes the reaction [[Lipopolysaccharides results in increased abundance of Prostaglandin D2] which results in increased expression of CXCL2 protein] (PMID 21166666)
- EPHX2 gene mutant form promotes the reaction [Aspirin inhibits the reaction [Lipopolysaccharides results in increased abundance of Prostaglandin D2]] (PMID 19896470)
- [HCAR2 protein results in increased susceptibility to Niacin] which results in increased abundance of Prostaglandin D2 (PMID 16322797)
- [4-benzhydryloxy-1-(3-(1H-tetrazol-5-yl-)-propyl)piperidine results in increased expression of HPGDS mRNA] which results in decreased abundance of Prostaglandin D2 (PMID 21352547)
- [Lipopolysaccharides results in increased abundance of Prostaglandin D2] which results in increased expression of IL1B protein (PMID 21166666)
- PTGDR protein promotes the reaction [[Lipopolysaccharides results in increased abundance of Prostaglandin D2] which results in increased expression of IL1B protein] (PMID 21166666)
- [Lipopolysaccharides results in increased abundance of Prostaglandin D2] which results in increased expression of IL6 protein (PMID 21166666)
- PTGDR protein promotes the reaction [[Lipopolysaccharides results in increased abundance of Prostaglandin D2] which results in increased expression of IL6 protein] (PMID 21166666)
- [Prostaglandin D2 results in increased activity of PTGDR protein] which results in increased metabolism of Adenosine (PMID 11562489)
- [Prostaglandin D2 results in increased activity of PTGDR protein] which results in increased secretion of Adenosine (PMID 11562489)
- 13,14-dihydro-15-ketoprostaglandin D2 inhibits the reaction [Prostaglandin D2 binds to PTGDR2 protein] (PMID 12721327)
- 15-deoxy-delta(12,14)-prostaglandin J2 inhibits the reaction [Prostaglandin D2 binds to PTGDR2 protein] (PMID 12721327)
- 5-hydroxyindomethacin inhibits the reaction [Prostaglandin D2 binds to PTGDR2 protein] (PMID 15563582)
- Indomethacin inhibits the reaction [Prostaglandin D2 binds to PTGDR2 protein] (PMID 12721327, 15563582)
- ramatroban inhibits the reaction [Prostaglandin D2 binds to PTGDR2 protein] (PMID 15563582)
- sulindac sulfide inhibits the reaction [Prostaglandin D2 binds to PTGDR2 protein] (PMID 15563582)
- zomepirac inhibits the reaction [Prostaglandin D2 binds to PTGDR2 protein] (PMID 15563582)
- [2-chloro-N-(4-chlorobiphenyl-2-yl)nicotinamide binds to and results in decreased activity of PTGS2 protein] which results in decreased chemical synthesis of and results in decreased secretion of Prostaglandin D2 (PMID 26359731)
- [2-phenylphenol binds to and results in decreased activity of PTGS2 protein] which results in decreased chemical synthesis of and results in decreased secretion of Prostaglandin D2 (PMID 26359731)
- [Acetaminophen results in increased expression of PTGS2 mRNA] which results in increased chemical synthesis of Prostaglandin D2 (PMID 11743745)
- [Chlorpropham binds to and results in decreased activity of PTGS2 protein] which results in decreased chemical synthesis of and results in decreased secretion of Prostaglandin D2 (PMID 26359731)
- [cypermethrin binds to and results in decreased activity of PTGS2 protein] which results in decreased chemical synthesis of and results in decreased secretion of Prostaglandin D2 (PMID 26359731)
- [cyprodinil binds to and results in decreased activity of PTGS2 protein] which results in decreased chemical synthesis of and results in decreased secretion of Prostaglandin D2 (PMID 26359731)
- [enilconazole binds to and results in decreased activity of PTGS2 protein] which results in decreased chemical synthesis of and results in decreased secretion of Prostaglandin D2 (PMID 26359731)
- [fludioxonil binds to and results in decreased activity of PTGS2 protein] which results in decreased chemical synthesis of and results in decreased secretion of Prostaglandin D2 (PMID 26359731)
- [Ibuprofen binds to and results in decreased activity of PTGS2 protein] which results in decreased chemical synthesis of and results in decreased secretion of Prostaglandin D2 (PMID 26359731)
- [Linuron binds to and results in decreased activity of PTGS2 protein] which results in decreased chemical synthesis of and results in decreased secretion of Prostaglandin D2 (PMID 26359731)
- [Methiocarb binds to and results in decreased activity of PTGS2 protein] which results in decreased chemical synthesis of and results in decreased secretion of Prostaglandin D2 (PMID 26359731)
- [N-(2,3-dichloro-4-hydroxyphenyl)-1-methylcyclohexanecarboxamide binds to and results in decreased activity of PTGS2 protein] which results in decreased chemical synthesis of and results in decreased secretion of Prostaglandin D2 (PMID 26359731)
- [Nanotubes, Carbon co-treated with PTGS2 gene mutant form] results in increased abundance of Prostaglandin D2 (PMID 23642096)
- [pirimiphos methyl binds to and results in decreased activity of PTGS2 protein] which results in decreased chemical synthesis of and results in decreased secretion of Prostaglandin D2 (PMID 26359731)
- [PTGS2 gene mutant form results in increased susceptibility to Kainic Acid] which results in increased abundance of Prostaglandin D2 (PMID 18834901)
- [PTGS2 gene mutant form results in increased susceptibility to Nanotubes, Carbon] which results in increased abundance of Prostaglandin D2 (PMID 23642096)
- [pyrimethanil binds to and results in decreased activity of PTGS2 protein] which results in decreased chemical synthesis of and results in decreased secretion of Prostaglandin D2 (PMID 26359731)
- [tebuconazole binds to and results in decreased activity of PTGS2 protein] which results in decreased chemical synthesis of and results in decreased secretion of Prostaglandin D2 (PMID 26359731)
- 2-(2-amino-3-methoxyphenyl)-4H-1-benzopyran-4-one inhibits the reaction [Prostaglandin D2 results in increased secretion of TNFRSF11B protein] (PMID 24813642)
- pyrazolanthrone inhibits the reaction [Prostaglandin D2 results in increased secretion of TNFRSF11B protein] (PMID 24813642)
- Resveratrol inhibits the reaction [Prostaglandin D2 results in increased expression of TNFRSF11B mRNA] (PMID 24813642)
- Resveratrol inhibits the reaction [Prostaglandin D2 results in increased secretion of TNFRSF11B protein] (PMID 24813642)
- SB 203580 inhibits the reaction [Prostaglandin D2 results in increased secretion of TNFRSF11B protein] (PMID 24813642)
- SRT1720 inhibits the reaction [Prostaglandin D2 results in increased expression of TNFRSF11B mRNA] (PMID 24813642)
- SRT1720 inhibits the reaction [Prostaglandin D2 results in increased secretion of TNFRSF11B protein] (PMID 24813642)
- UCP2 protein affects the chemical synthesis of Prostaglandin D2 (PMID 19846869)

Effects on cell and tissue processes:
- [Ovalbumin affects prostaglandin metabolic process] which results in increased abundance of Prostaglandin D2, in Lung (PMID 32725971)
- Particulate Matter promotes the reaction [[Ovalbumin affects prostaglandin metabolic process] which results in increased abundance of Prostaglandin D2], in Lung (PMID 32725971)
- [sodium arsenite affects prostaglandin metabolic process] which results in decreased abundance of Prostaglandin D2, in Brain (PMID 25065748)
- [Dietary Fats results in increased prostaglandin production involved in inflammatory response] which results in increased abundance of Prostaglandin D2, in Liver, Capillaries, Endothelial Cells, Cells, Cultured (PMID 30809151)
- [Mechlorethamine results in increased prostaglandin production involved in inflammatory response] which results in increased abundance of Prostaglandin D2, in Lung (PMID 34453837)
- [Mechlorethamine results in increased prostaglandin production involved in inflammatory response] which results in increased abundance of Prostaglandin D2, in Bone Marrow, Mast Cells (PMID 34453837)
- [Genistein affects prostaglandin secretion] which results in increased secretion of Prostaglandin D2, in Spermatogonia, Cell Line, Transformed (PMID 34942354)
- [mono-(2-ethylhexyl)phthalate affects prostaglandin secretion] which results in increased secretion of Prostaglandin D2, in Spermatogonia, Cell Line, Transformed (PMID 34942354)
- [[mono-(2-ethylhexyl)phthalate co-treated with Genistein] affects prostaglandin secretion] which results in increased secretion of Prostaglandin D2, in Spermatogonia, Cell Line, Transformed (PMID 34942354)
